A compound

## Properties
  Formula: C17H14O7
  Exact mass: 330.0740
  Mol weight: 330.29

## Classification
  Lipids > PK  Polyketides > PK12 Flavonoids > PK1211 Flavones and Flavonols
  Phytochemical compounds > Flavonoids > Flavonoids > Flavones

The compound described above: Cirsiliol
KEGG compound C10033

## Cross-references
  CAS: 34334-69-5
  PubChem: 12219
  ChEBI: 3719
  LIPIDMAPS: LMPK12111227
  KNApSAcK: C00001033
  J-GLOBAL: J94.517J
